UMP biosynthesis via salvage pathway in Francisella tularensis subsp. tularensis (strain SCHU S4 / Schu 4)

Class: Pyrimidine metabolism

Sub-pathway: UMP from uracil
Step 1 of 1: Uracil phosphoribosyltransferase, gene upp (FTT_0716), UniProt Q5NGW1, EC 2.4.2.9
  UMP + diphosphate = 5-phospho-alpha-D-ribose 1-diphosphate + uracil [RHEA:13017]
  Cofactors: Mg(2+)
  Regulation: Allosterically activated by GTP.
  Evidence for the pathway: by sequence model
